Complement-mediated inflammation of pulmonary alveolus in COVID-19 (hypothetical pathway)
Organism: Homo sapiens. WikiPathways WP5148.
Classified as: type II pneumocyte; COVID-19; granulocyte; endothelial cell; monocyte; lectin complement pathway; epithelial cell of alveolus of lung; neutrophil

Hypothetical pathway for complement-mediated inflammation of the pulmonary alveolus in COVID-19.
AEC‐II=Type II alveolar epithelial cell, EC=endothelial cells and MC=monocytes.

How the pathway is wired (the order is not curated; it follows the arrows of the diagram):
1. Viral glycans stimulates SARS-CoV-2
2. SARS-CoV-2 binds ACE2
3. cell leads to (COLEC11, FCN1) (dashed line)
4. (COLEC11, FCN1) binds MASP2
5. MASP2 stimulates [Complement activation]
6. [Complement activation] stimulates C3
7. [Complement activation] stimulates C5
8. [Complement activation] stimulates C6:C5:C7:C8 (C8A):C9 complex
9. C3 binds C3AR1
10. C5 binds C5AR1
11. cell is converted to cell
12. cell stimulates Cytokine storm
13. MASP2 stimulates [Coagulaton activation]

Also drawn, without a connecting line: C5AR1; C3AR1

Members (12): C6, C5, ACE2, MASP2, C7, C8A, C3, C3AR1, C5AR1, COLEC11, FCN1, C9

Linked pathways: Coagulaton activation; Complement activation
Diagram labels: Tissue lectin; Inflammatory macrophage; Alveolar space; Granulocyte; Pulmonary alveolar type 2 cell; Alveolar epithelium; Membrane attack complex; Monocyte; Capillary endothelium; Endothelial cell; Blood lectin
Notes on components:
- C5: "C5b" in source
References:
- Polycarpou A et al. (2020) Rationale for targeting complement in COVID-19. EMBO Mol Med. PMID 32559343